enabled by UBP15 Scer
GO-CAM causal activity model. Organism: Saccharomyces cerevisiae S288C.
Gene products: UBP15

Activities:
1. activity of UBP15 [PMID 33226341]
   is causally upstream of or within poly(A)+ mRNA export from nucleus [PMID 33226341]